SN50 peptide
Rattus norvegicus, Comparative Toxicogenomics Database, MeSH C118258

SN50 peptide results in decreased expression of mRNA:
- Bcl2 (PMID 10567332)

SN50 peptide results in decreased activity of protein:
- Rela (PMID 16478757)

Interactions in context:
- SN50 peptide inhibits the reaction [isoborneol results in decreased expression of ABCB1A protein] (PMID 26593909)
- SN50 peptide inhibits the reaction [Diquat results in increased expression of CASP3 protein modified form] (PMID 29484840)
- SN50 peptide inhibits the reaction [Sunitinib results in increased expression of CCN2 mRNA] (PMID 26581635)
- SN50 peptide inhibits the reaction [Particulate Matter results in increased expression of COL1A1 mRNA] (PMID 12649123)
- SN50 peptide inhibits the reaction [CP protein results in increased abundance of Nitrites] (PMID 17727827)
- SN50 peptide inhibits the reaction [CP protein results in increased secretion of TNF protein] (PMID 17727827)
- SN50 peptide inhibits the reaction [Sunitinib results in increased expression of CYBB mRNA] (PMID 26581635)
- SN50 peptide inhibits the reaction [TGFB1 protein results in increased expression of GADD45B mRNA] (PMID 23329662)
- SN50 peptide inhibits the reaction [Diclofenac promotes the reaction [[IL1B protein co-treated with TNF protein co-treated with IFNG protein] results in increased expression of NOS2 mRNA]] (PMID 19393675)
- SN50 peptide inhibits the reaction [[IL1B protein co-treated with TNF protein co-treated with IFNG protein] results in increased expression of NOS2 mRNA] (PMID 19393675)
- SN50 peptide inhibits the reaction [Aldosterone results in increased expression of IL18 mRNA] (PMID 18660453)
- SN50 peptide inhibits the reaction [Sunitinib results in increased expression of IL6 mRNA] (PMID 26581635)
- SN50 peptide inhibits the reaction [Sunitinib results in decreased expression of MMP9 mRNA] (PMID 26581635)
- SN50 peptide inhibits the reaction [TNF protein results in increased activity of [RELA protein binds to NFKB1 protein]] (PMID 15282405)
- SN50 peptide inhibits the reaction [Potassium Cyanide results in increased expression of NOS2 protein] (PMID 16933320)
- SN50 peptide inhibits the reaction [Diquat results in increased expression of PTGS2 protein] (PMID 29484840)
- [SN50 peptide co-treated with Cadmium Chloride] results in decreased activity of RELA protein (PMID 16478757)
- [SN50 peptide co-treated with Cadmium] results in decreased activity of RELA protein (PMID 16478757)
- SN50 peptide inhibits the reaction [Aldosterone results in increased activity of RELA protein] (PMID 18660453)
- SN50 peptide inhibits the reaction [Oxidopamine results in increased localization of RELA protein] (PMID 17368433)
- SN50 peptide inhibits the reaction [Particulate Matter results in increased expression of TGFB1 mRNA] (PMID 12649123)
- SN50 peptide inhibits the reaction [Vehicle Emissions results in increased expression of TGFB1 mRNA] (PMID 12649123)
- SN50 peptide inhibits the reaction [Asbestos, Crocidolite results in increased secretion of TNF protein] (PMID 10486238)
- SN50 peptide inhibits the reaction [Diquat results in increased expression of TNF protein] (PMID 29484840)
- SN50 peptide inhibits the reaction [Diquat results in increased expression of and affects the localization of TP53 protein] (PMID 29484840)
- SN50 peptide inhibits the reaction [Oxidopamine results in increased expression of TP53 protein] (PMID 17368433)
- SN50 peptide inhibits the reaction [pirinixic acid results in increased expression of UCP2 protein] (PMID 18183618)

Effects on cell and tissue processes:
- SN50 peptide inhibits the reaction [[mancozeb co-treated with 1-Methyl-4-phenylpyridinium] results in increased cell death], in PC12 Cells (PMID 23744253)
- SN50 peptide inhibits the reaction [[Maneb co-treated with 1-Methyl-4-phenylpyridinium] results in increased cell death], in PC12 Cells (PMID 23744253)
- SN50 peptide inhibits the reaction [[mancozeb co-treated with 1-Methyl-4-phenylpyridinium] results in decreased cell population proliferation], in PC12 Cells (PMID 23744253)
- SN50 peptide inhibits the reaction [[Maneb co-treated with 1-Methyl-4-phenylpyridinium] results in decreased cell population proliferation], in PC12 Cells (PMID 23744253)
- SN50 peptide inhibits the reaction [Diquat results in decreased cytoplasmic sequestering of NF-kappaB], in PC12 Cells (PMID 29484840)
- SN50 peptide inhibits the reaction [Diquat results in increased negative regulation of cell population proliferation], in PC12 Cells (PMID 29484840)
- SN50 peptide inhibits the reaction [Diquat results in increased positive regulation of I-kappaB kinase/NF-kappaB signaling], in PC12 Cells (PMID 29484840)
- SN50 peptide inhibits the reaction [Diquat results in increased positive regulation of inflammatory response], in PC12 Cells (PMID 29484840)
